SBF2: pathway-derived functional interactions
Reactome functional interaction network. Organism: Homo sapiens.

SBF2 acts on [catalysis] CHM, CHML, GDI1, GDI2, RAB21.
SBF2 is functionally linked, without direction, to [same complex, shared input] MTMR2.